ZNF502: pathway-derived functional interactions
Reactome functional interaction network. Organism: Homo sapiens.

- ZNF502 is acted on by [expression control] ZNF274.